MNXR180754: digalactosyl-diacylglycerol galactohydrolase (18:1(9Z)/16:1(9Z))

Reaction: D-galactose + Monogalactosyldiacylglycerol (1-(9Z)-octadecenoyl,2-(9Z)-hexadecenoyl, 18:1(9Z)/16:1(9Z)) = Digalactosyldiacylglycerol (1-(9Z)-octadecenoyl,2-(9Z)-hexadecenoyl, 18:1(9Z)/16:1(9Z)) + H2O
Not balanced or not checked.
Compounds:
- D-galactose (MNXM1108176; chebi:4139), C6H12O6, charge 0, SMILES OC[C@H]1OC(O)[C@H](O)[C@@H](O)[C@H]1O
- Monogalactosyldiacylglycerol (1-(9Z)-octadecenoyl,2-(9Z)-hexadecenoyl, 18:1(9Z)/16:1(9Z)) (MNXM147159; biggM:mgdg1819Z1619Z)
- Digalactosyldiacylglycerol (1-(9Z)-octadecenoyl,2-(9Z)-hexadecenoyl, 18:1(9Z)/16:1(9Z)) (MNXM146384; biggM:dgdg1819Z1619Z)
- H2O (WATER; mnx:WATER), H2O, charge 0, SMILES [H]O[H]

The same reaction in each source database:
- ModelSEED rxn34900 (digalactosyl-diacylglycerol galactohydrolase (18:1(9Z)/16:1(9Z)); R_DGDGGH1819Z1619Z): H2O + Digalactosyldiacylglycerol (1-(9Z)-octadecenoyl,2-(9Z)-hexadecenoyl, 18:1(9Z)/16:1(9Z)) = Galactose + Monogalactosyldiacylglycerol (1-(9Z)-octadecenoyl,2-(9Z)-hexadecenoyl, 18:1(9Z)/16:1(9Z))
